Mevalonic Acid
Mus musculus, Comparative Toxicogenomics Database, MeSH D008798

Mevalonic Acid results in increased expression of protein:
- Stat1 (PMID 17507688)

Interactions in context:
- Mevalonic Acid inhibits the reaction [mevastatin inhibits the reaction [8-((4-chlorophenyl)thio)cyclic-3',5'-AMP results in increased expression of ABCA1 protein]] (PMID 16415093)
- Mevalonic Acid inhibits the reaction [Simvastatin results in decreased phosphorylation of AKT1 protein] (PMID 33034787)
- Mevalonic Acid inhibits the reaction [Simvastatin inhibits the reaction [IFNG results in increased expression of CD40 mRNA]] (PMID 17507688)
- Mevalonic Acid inhibits the reaction [Simvastatin inhibits the reaction [IFNG results in increased expression of CD40 protein]] (PMID 17507688)
- Mevalonic Acid inhibits the reaction [Lovastatin results in increased expression of FBXO32 mRNA] (PMID 19406843)
- Mevalonic Acid inhibits the reaction [Lovastatin results in increased expression of FBXO32 protein] (PMID 19406843)
- Mevalonic Acid inhibits the reaction [Simvastatin results in decreased phosphorylation of and affects the localization of FOXO1 protein] (PMID 33034787)
- Mevalonic Acid inhibits the reaction [Simvastatin results in increased expression of FOXP3] (PMID 20408897)
- Mevalonic Acid inhibits the reaction [lipopolysaccharide, E coli O55-B5 results in increased expression of IL12B protein] (PMID 15187114)
- Mevalonic Acid inhibits the reaction [Simvastatin promotes the reaction [[Lipopolysaccharides co-treated with TNF] results in increased expression of IL6 protein]] (PMID 17729120)
- Mevalonic Acid inhibits the reaction [Simvastatin results in decreased expression of IRF4 mRNA] (PMID 33034787)
- Mevalonic Acid inhibits the reaction [Simvastatin results in decreased expression of IRF4 protein] (PMID 33034787)
- Mevalonic Acid inhibits the reaction [Simvastatin results in decreased expression of LEP mRNA] (PMID 19254925)
- Mevalonic Acid inhibits the reaction [Simvastatin results in decreased secretion of LEP protein] (PMID 19254925)
- Mevalonic Acid inhibits the reaction [Simvastatin results in increased expression of MSTN mRNA] (PMID 33034787)
- Mevalonic Acid inhibits the reaction [Simvastatin results in increased expression of MSTN protein] (PMID 33034787)
- Mevalonic Acid inhibits the reaction [Simvastatin promotes the reaction [[Lipopolysaccharides co-treated with TNF] results in increased expression of NOS2 mRNA]] (PMID 17729120)
- Mevalonic Acid inhibits the reaction [Simvastatin results in decreased expression of STAT1 mRNA] (PMID 17507688)
- Mevalonic Acid inhibits the reaction [Simvastatin results in decreased expression of STAT1 protein] (PMID 17507688)
- Mevalonic Acid inhibits the reaction [Lovastatin results in increased expression of TH protein] (PMID 20694854)
- Mevalonic Acid inhibits the reaction [Simvastatin promotes the reaction [[Lipopolysaccharides co-treated with TNF] results in increased abundance of Nitric Oxide]] (PMID 17729120)

Effects on cell and tissue processes:
- Mevalonic Acid inhibits the reaction [Lovastatin results in increased apoptotic process], in Cell Line, Tumor (PMID 20694854)
- Mevalonic Acid inhibits the reaction [[Simvastatin co-treated with Lipopolysaccharides] results in increased apoptotic process], in Macrophages, Cell Line (PMID 16325779)
- Mevalonic Acid inhibits the reaction [Lovastatin results in increased cell death], in Muscle, Smooth, Vascular, Cells, Cultured (PMID 10856525)
- Mevalonic Acid inhibits the reaction [[Simvastatin co-treated with FAS protein co-treated with TNF protein] results in increased cell death], in Liver, Endothelial Cells, Cells, Cultured (PMID 19932975)
- Mevalonic Acid inhibits the reaction [Simvastatin results in increased cell death], in Liver, Endothelial Cells, Cells, Cultured (PMID 19932975)
- Mevalonic Acid inhibits the reaction [Simvastatin results in increased cell death], in Cerebellum (PMID 18929563)
- Mevalonic Acid inhibits the reaction [Lovastatin results in increased cell differentiation], in Cell Line, Tumor (PMID 20694854)
- Mevalonic Acid inhibits the reaction [Lovastatin results in decreased cell population proliferation], in Muscle, Smooth, Vascular, Cells, Cultured (PMID 10856525)
- Mevalonic Acid inhibits the reaction [Lovastatin results in increased negative regulation of cell adhesion], in Mammary Glands, Animal, Cell Line, Tumor (PMID 12405293)
- Mevalonic Acid inhibits the reaction [Lovastatin results in increased negative regulation of cell migration], in Mammary Glands, Animal, Cell Line, Tumor (PMID 12405293)
- Mevalonic Acid inhibits the reaction [mevastatin inhibits the reaction [[8-((4-chlorophenyl)thio)cyclic-3',5'-AMP results in increased positive regulation of lipid transport] which results in increased export of Cholesterol]], in Macrophages, Cell Line (PMID 16415093)
- Mevalonic Acid inhibits the reaction [pitavastatin inhibits the reaction [8-((4-chlorophenyl)thio)cyclic-3',5'-AMP results in increased positive regulation of lipid transport]], in Macrophages, Cell Line (PMID 16415093)
